KCNK18 (Homo sapiens): relations recorded in Comparative Toxicogenomics Database

KCNK18 is affected by Arsenic [PMID 25304211]; alpha-Sanshool [PMID 18568022]; barium(0) [PMID 12754259]; benzo[a]pyrene [PMID 27901495]; glyburide [PMID 12754259]; lidocaine [PMID 12754259]; propafenone [PMID 12754259]; quinidine [PMID 12754259]; quinine [PMID 12754259]; sodium arsenite [PMID 25879800, 37682722]; triethanolamine [PMID 12754259]; valproic acid [PMID 29154799].